ACTL8
Organism: Homo sapiens
Identifier: Q9H568
Protein name: Actin-like protein 8

Regulation collected from pathway and interaction resources:
- AR (Androgen receptor) regulates transcription of ACTL8 [HTRIdb; PMID 20610535]
- ESR2 (Estrogen receptor beta) regulates transcription of ACTL8 [PAZAR; PMID 21235772]

Intercellular roles and location: intracellular